Relations of Homo sapiens FLACC1 in Comparative Toxicogenomics Database, through Pathway Commons
Pathway Commons computed the links between genes from records about chemicals. Many just mean that two genes share a chemical or a treatment in the cited papers.

FLACC1 is affected by BKM120 [PMID 36139627]; CGP 52608 [PMID 28238834]; aristolochic acid A [PMID 33212167]; benzo[a]pyrene [PMID 27901495]; cadmium atom [PMID 24376830]; cisplatin [PMID 27392435]; doxorubicin [PMID 29803840]; perfluorooctane-1-sulfonic acid [PMID 27153767]; sotorasib [PMID 36139627]; trametinib [PMID 36139627]; trichostatin A [PMID 28542535].
FLACC1 is in a complex with RORA.